YOL057W (SGD:S000005418)
GO-CAM causal activity model. Organism: Saccharomyces cerevisiae S288C.

Annotated activities:
- YOL057W has dipeptidyl-peptidase activity [direct assay: PMID 19825391]
- YOL057W acts in proteolysis [sequence similarity: PMID 18550518]
- YOL057W has zinc ion binding [automatically integrated combinatorial: PMID 30358795]
Other statements:
- YOL057W (located in cytoplasm) [high throughput direct assay: PMID 14562095]
- YOL057W (located in nucleus) [high throughput direct assay: PMID 14562095]